References for The Acid Resistance Membrane Protein (HdeD) Family (TC 9.B.36)

Banesh, S. and V. Trivedi. (2020). Therapeutic Potentials of Scavenger Receptor CD36 Mediated Innate Immune Responses Against Infectious and Non-Infectious Diseases. Curr Drug Discov Technol 17: 299-317.
Benton, R., K.S. Vannice, and L.B. Vosshall. (2007). An essential role for a CD36-related receptor in pheromone detection in Drosophila. Nature 450: 289-293.
Gomez-Diaz, C., B. Bargeton, L. Abuin, N. Bukar, J.H. Reina, T. Bartoi, M. Graf, H. Ong, M.H. Ulbrich, J.F. Masson, and R. Benton. (2016). A CD36 ectodomain mediates insect pheromone detection via a putative tunnelling mechanism. Nat Commun 7: 11866.
Jin, X., T.S. Ha, and D.P. Smith. (2008). SNMP is a signaling component required for pheromone sensitivity in Drosophila. Proc. Natl. Acad. Sci. USA 105: 10996-11001.
Krin, E., A. Danchin, and O. Soutourina. (2010). Decrypting the H-NS-dependent regulatory cascade of acid stress resistance in Escherichia coli. BMC Microbiol 10: 273.
Lalaouna, D., K. Prévost, G. Laliberté, V. Houé, and E. Massé. (2018). Contrasting silencing mechanisms of the same target mRNA by two regulatory RNAs in Escherichia coli. Nucleic Acids Res 46: 2600-2612.
Masuda, N. and G.M. Church. (2003). Regulatory network of acid resistance genes in Escherichia coli. Mol. Microbiol. 48: 699-712.
Mates, A.K., A.K. Sayed, and J.W. Foster. (2007). Products of the Escherichia coli acid fitness island attenuate metabolite stress at extremely low pH and mediate a cell density-dependent acid resistance. J. Bacteriol. 189: 2759-2768.
Xu, S., A. Jay, K. Brunaldi, N. Huang, and J.A. Hamilton. (2013). CD36 Enhances Fatty Acid Uptake by Increasing the Rate of Intracellular Esterification but Not Transport across the Plasma Membrane. Biochemistry 52: 7254-7261.
Zhang, L., Y. Zhang, L. Zhang, X. Yang, and Z. Lv. (2009). Lupeol, a dietary triterpene, inhibited growth, and induced apoptosis through down-regulation of DR3 in SMMC7721 cells. Cancer Invest 27: 163-170.